Regulator: STIP1
Type: protein
Organism: Homo sapiens
Identifier: P31948
Protein name: Stress-induced-phosphoprotein 1

Targets:
- STIP1 down-regulates the activity of HSP90AA1 by binding. PMID 27353360
- STIP1 down-regulates the activity of HSP90AB1 by binding. PMID 27353360